NAD(+) biosynthesis in Bordetella avium (strain 197N)

Class: Cofactor biosynthesis

Sub-pathway: deamido-NAD(+) from nicotinate D-ribonucleotide
Step 1 of 1: Probable nicotinate-nucleotide adenylyltransferase, gene nadD (BAV2210), UniProt Q2KYV6, EC 2.7.7.18
  nicotinate beta-D-ribonucleotide + ATP + H(+) = deamido-NAD(+) + diphosphate [RHEA:22860]
  Evidence for the pathway: by sequence model
